PTGER4 (Homo sapiens): relations recorded in Comparative Toxicogenomics Database
Gene-to-gene relations here were derived automatically, often by joining two papers through a shared chemical. They need not mean that one gene acts on the other.

PTGER4 catalyses a step that precedes the step catalysed by CGA [PMID 23071612]; CGB3 [PMID 19541795]; CGB5 [PMID 19541795]; CGB8 [PMID 19541795]; LHB [PMID 23071612].
PTGER4 changes the state of ARRB2 [PMID 25191754]; CARM1 [PMID 20360387]; DISC1 [PMID 16293762]; ESR1 [PMID 20360387]; GLP1R [PMID 25191754]; GRK2 [PMID 25191754]; HRH2; INHBA [PMID 20074812]; PDE4B [PMID 16293762]; PRL [PMID 20074812]; PTK2 [PMID 12826277]; RAP1B [PMID 21693435]; TFF1 [PMID 20360387].
PTGER4 controls production of 3',5'-cyclic AMP.
PTGER4 has its expression controlled by GPER1 [PMID 19153601]; NOG [PMID 27188386]; PIK3CA [PMID 20453058]; TGFB1 [PMID 30165855]; TNF.
PTGER4 is affected by (-)-demecolcine [PMID 23649840]; 17beta-estradiol [PMID 19153601, 19619570, 21185374, 22257560, 24771768, 30165855 and 1 more]; 17beta-hydroxy-17-methylestra-4,9,11-trien-3-one [PMID 17010675]; 17beta-hydroxy-5alpha-androstan-3-one [PMID 29581250]; 2,3,7,8-tetrachlorodibenzodioxine [PMID 17942748, 19619570, 32387183]; 3,3',4,4',5-pentachlorobiphenyl [PMID 35618242]; 3,4-dichloroaniline [PMID 24172598]; AH23848 [PMID 19407222]; Copper [PMID 20971185]; Cryptotanshinone [PMID 30208247]; N(alpha)-methyl-L-tryptophan [PMID 31054353]; Resveratrol [PMID 24771768]; S-(1,2-dichlorovinyl)-L-cysteine [PMID 35811015]; Vincristine [PMID 23649840]; afimoxifene [PMID 19153601]; aflatoxin B1 [PMID 27153756]; aristolochic acid A [PMID 33212167]; benzo[a]pyrene [PMID 21714911, 22316170, 32234424, 34015484]; benzo[a]pyrene diol epoxide I [PMID 20382639]; bisphenol A [PMID 25181051, 28079927, 29275510]; boron molecular entity [PMID 30684454]; butanal [PMID 26079696]; cadmium atom [PMID 21120746]; calcitriol [PMID 16002434]; cisplatin [PMID 27392435, 27594783].
PTGER4 is affected by cobalt dichloride [PMID 19320972]; cordycepin [PMID 30269738]; crocidolite asbestos [PMID 25351596]; crotonaldehyde [PMID 20471460]; dieldrin [PMID 31068361]; dioxygen [PMID 26516004]; disodium selenite [PMID 18175754]; diuron [PMID 24172598]; dorsomorphin [PMID 27188386]; doxorubicin [PMID 29803840]; enzalutamide [PMID 29581250]; formaldehyde [PMID 20655997]; fulvestrant [PMID 24771768]; iron dichloride [PMID 35984750]; isoliquiritigenin [PMID 25094029]; lipopolysaccharide [PMID 30269738, 35811015]; mercury dibromide [PMID 26272509, 27188386]; methyl methanesulfonate [PMID 23649840]; methylisothiazolinone [PMID 31629900]; nickel atom [PMID 25583101]; nickel sulfate [PMID 22714537]; niclosamide [PMID 36318118]; ochratoxin A [PMID 30559759]; oxidopamine [PMID 31247335]; panobinostat [PMID 26272509].
PTGER4 is affected by paracetamol [PMID 26690555, 33387578]; phenylmercury acetate [PMID 26272509, 27188386]; piroxicam [PMID 21858171]; polychlorobiphenyl [PMID 21334430]; prostaglandin E2 [PMID 17430113, 23526216, 30208247]; silicon dioxide [PMID 25351596]; sodium arsenite [PMID 25493608, 29301061]; testosterone [PMID 33359661]; trichostatin A [PMID 24935251]; triclosan [PMID 30510588]; urethane [PMID 28818685]; valproic acid [PMID 23179753, 24383497, 24935251, 26272509, 27188386, 28001369]; zoledronic acid [PMID 24714768].
PTGER4 is in a complex with SRC.